VL-0395
organism not stated, Comparative Toxicogenomics Database, MeSH C492564

Interactions in context:
- VL-0395 binds to and results in decreased activity of CCKAR protein (PMID 21728335)
